HIV-1 promoter:TFIID:TFIIA:TFIIB:Pol II:TFIIF comp (HIV-1 promoter:TFIID:TFIIA:TFIIB:Pol II:TFIIF complex* [nucleoplasm])
Signalling relations curated in SPIKE. Organism: Homo sapiens.
Generated from Reactome HIV_1_promoter_TFIID_TFIIA_TFIIB_Pol_II_TFIIF_complex___nucleoplasm_1

- Complex with members: